Akap8: innate immunity interactions
Curated in InnateDB. Organism: Mus musculus.

- Akap8 interacts with Nfkb1 (physical association). coimmunoprecipitation, macrophage, ascites, PMID 19531803
- Complex of 3 interactors (physical association). coimmunoprecipitation, kidney cell line, PMID 19531803